Gpr85: innate immunity interactions
Curated in InnateDB. Organism: Mus musculus.

Complex of 45 interactors (physical association; Oasl1 dna, Irf7 dna, Fgl2 dna, Ccl5 dna, Edil3 dna, Hist1h2bb dna, Il10 dna, Rsad2 dna, Ccrn4l dna, Mx1 dna, Cd72 dna, Ifih1 dna, Cmpk2 dna, Zfp583 dna, Cbr2 dna, Oas3 dna, Mx2 dna, Gpr85 dna, Ifi27l2a dna, Bank1 dna, Olfr1230 dna, Oasl2 dna, Il27 dna, Stard6 dna, Ddx60 dna, Ddhd1 dna, Nusap1 dna, Nt5c3 dna, Rtp4 dna, Mrto4 dna, Cenpw dna, Htr2a dna, Siglec1 dna, Fbxo39 dna, Rad51 dna, Usp18 dna, Cdkn2c dna, Rdh14 dna, Plk1 dna, Ddx58 dna, Gm5129 dna, Dhx58 dna). chromatin immunoprecipitation assay, macrophage, bone marrow, PMID 22982991